Relations of Homo sapiens 3alpha,7alpha-dihydroxy-5beta-cholestan-26-oic acid in Recon X, through Pathway Commons
These relations were computed from reaction records, so a cited paper may support only one of the underlying steps.

3alpha,7alpha-dihydroxy-5beta-cholestan-26-oic acid is produced from 3alpha,7alpha-dihydroxy-5beta-cholestan-26-al [PMID 1708392, 8155713, 9538213, 9660774, 11182138].
3alpha,7alpha-dihydroxy-5beta-cholestan-26-oic acid is used to produce 3alpha,7alpha-dihydroxy-5beta-cholestan-26-al [PMID 8155713, 9538213, 9660774, 11182138]; 3alpha,7alpha-dihydroxy-5beta-cholestan-26-oyl-CoA [PMID 10479480, 10749848, 11980911]; adenosine 5'-monophosphate [PMID 10479480].
3alpha,7alpha-dihydroxy-5beta-cholestan-26-oic acid reacts with coenzyme A(4-) [PMID 10479480, 10749848, 11980911].